Candidate Drosophila melanogaster genes, from OCR of the figure and alias matching: CG42741, Rgk1, Fad2, CG9313, CG10936, ppk23, cv-c, Ten-a, Src64B, sog, CG42671, Egfr, fru

Caption: (A) The genetic architecture of epistatically interacting genes shared ppk23 as a more central node. (B) Whole genes and minSNP genes were not identified in more than three analyses, while roughly half or more genes were unique to each analysis. (C) Flight performance has a complex genetic architecture, with the key developmental gene Egfr and BMP signaling pathway contributing to wing and neurodevelopment. These processes are both important for structuring the sensory organs that enable the fly to use mechanosensory channels for proprioception. Signals from the sensory organs on the wing, head, and body travel to the brain and thoracic ganglion, which sends signals through the motor neurons to the direct and indirect flight musculature that is also differentially assembled and innervated to generate power and control the wing angle during flight.
Paper: Natural variation in the regulation of neurodevelopmental genes modifies flight performance in Drosophila. Adam N. Spierer, et al. PLoS Genet. 2021 Mar;17(3):e1008887. PMC7971549, F4
Pathway figure: Flight performance is a larger complex trait comprised of several smaller traits
